A KEGG reference pathway (all organisms)

Interactions and regulation:
  Key: -> activation, -| inhibition, => induced expression, =| repressed expression, --- binding, -+- dissociation, ..> indirect effect, -/- lost interaction, ... state change.
  NCBP1 --- NCBP2; UPF1
  NUDT21 --- CPSF6_7
  CLP1 --- PCF11
  the complex of FIP1L1 + CPSF3 + CPSF2 + CPSF1 + CPSF4 --- the complex of PFS2 + WDR82 + MPE1 + PPP1C + REF2 + SSU72
  NXF --- NXT1_2/MTR2
  SYMPK --- the complex of CSTF1 + CSTF2 + CSTF3
  MSI --- PABPC
  ETF1 --- the complex of UPF1 + UPF2 + UPF3
  the complex of UPF1 + UPF2 + UPF3 --- ERF3
  ERF3 --- PABPC
  SMG1 --- PPP2C group (PPP2C, PPP2R1, PPP2R2, PPP2R3, PPP2R5); SMG7
  SMG1 -> UPF1 (phosphorylation, binding/association)
  SMG7 --- SMG5; UPF1
  SMG5 --- UPF1
  PPP2C group --- SMG5; SMG6
  SMG6 --- UPF1
  HBS1 --- PELO

Orthologs on the map:
  mRNA (guanine-N7-)-methyltransferase (RNMT, K00565) [EC 2.1.1.56]: human RNMT; budding yeast ABD1
  peptide chain release factor subunit 1 (ETF1, ERF1, K03265): human ETF1; budding yeast SUP45
  peptide chain release factor subunit 3 (ERF3, GSPT, K03267): human GSPT2, GSPT1; budding yeast SUP35
  serine/threonine-protein phosphatase 2A regulatory subunit A (PPP2R1, K03456): human PPP2R1A, PPP2R1B; budding yeast TPD3
  serine/threonine-protein phosphatase 2A regulatory subunit B (PPP2R2, K04354): human PPP2R2A, PPP2R2B, PPP2R2C, PPP2R2D; budding yeast CDC55
  serine/threonine-protein phosphatase 2A catalytic subunit (PPP2C, K04382) [EC 3.1.3.16]: human PPP2CA, PPP2CB; budding yeast PPH21, PPH22
  symplekin (SYMPK, K06100): human SYMPK; budding yeast PTA1
  serine/threonine-protein phosphatase PP1 catalytic subunit (PPP1C, K06269) [EC 3.1.3.16]: human PPP1CA, PPP1CB, PPP1CC; budding yeast PPZ2, GLC7, PPZ1, PPQ1
  protein pelota (PELO, DOM34, K06965): human PELO; budding yeast DOM34
  serine/threonine-protein kinase SMG1 (SMG1, K08873) [EC 2.7.11.1]: human SMG1
  protein SMG6 (SMG6, EST1A, K11124) [EC 3.1.-.-]: human SMG6
  protein SMG5 (SMG5, EST1B, K11125): human SMG5
  serine/threonine-protein phosphatase 2A regulatory subunit B'' (PPP2R3, K11583): human PPP2R3B, PPP2R3C, PPP2R3A
  serine/threonine-protein phosphatase 2A regulatory subunit B' (PPP2R5, K11584): human PPP2R5A, PPP2R5B, PPP2R5C, PPP2R5D, PPP2R5E; budding yeast RTS1
  superkiller protein 7 (SKI7, K12595): budding yeast SKI7
  ATP-dependent RNA helicase UAP56/SUB2 (DDX39B, UAP56, K12812) [EC 5.6.2.7]: human DDX39B; budding yeast SUB2
  apoptotic chromatin condensation inducer in the nucleus (ACIN1, ACINUS, K12875): human ACIN1
  RNA-binding protein 8A (RBM8A, Y14, K12876): human 101060541, RBM8A
  protein mago nashi (MAGOH, K12877): human MAGOH, MAGOHB
  THO complex subunit 4 (THOC4, ALYREF, K12881): human ALYREF; budding yeast YRA1
  nuclear cap-binding protein subunit 1 (NCBP1, CBP80, K12882): human NCBP1; budding yeast STO1
  nuclear cap-binding protein subunit 2 (NCBP2, CBP20, K12883): human NCBP2, NCBP2L; budding yeast CBC2
  ATP-dependent RNA helicase (EIF4A3, FAL1, K13025) [EC 5.6.2.7]: human EIF4A3; budding yeast FAL1
  RNA-binding protein FUS (TLS, FUS, K13098): human FUS
  pinin (PNN, K13114): human PNN
  polyadenylate-binding protein (PABPC, K13126): human PABPC4L, PABPC5, PABPC1, PABPC1L2A, PABPC3, PABPC1L2B, PABPC1L, PABPC4; budding yeast PAB1
  serine/arginine repetitive matrix protein 1 (SRRM1, SRM160, K13171): human SRRM1
  mRNA-capping enzyme (RNGTT, K13917) [EC 2.7.7.50, 3.6.1.74]: human RNGTT
  nuclear RNA export factor (NXF, TAP, K14284): human NXF1, NXF5, NXF3, NXF2, NXF2B; budding yeast MEX67
  NTF2-related export protein 1/2 (NXT1_2, P15, K14285): human NXT1, NXT2
  partner of Y14 and mago (WIBG, PYM, K14294): human PYM1
  protein CASC3 (CASC3, MLN51, K14323): human CASC3
  histone deacetylase complex subunit SAP18 (SAP18, K14324): human SAP18
  RNA-binding protein with serine-rich domain 1 (RNPS1, K14325): human RNPS1
  regulator of nonsense transcripts 1 (UPF1, RENT1, K14326) [EC 5.6.2.5, 5.6.2.3]: human UPF1; budding yeast NAM7
  regulator of nonsense transcripts 2 (UPF2, RENT2, K14327): human UPF2; budding yeast NMD2
  regulator of nonsense transcripts 3 (UPF3, RENT3, K14328): human UPF3B, UPF3A; budding yeast UPF3
  poly(A) polymerase (PAP, K14376) [EC 2.7.7.19]: human PAPOLA, PAPOLB, PAPOLG; budding yeast PAP1
  polyadenylate-binding protein 2 (PABPN1, PABP2, K14396): human BCL2L2-PABPN1, PABPN1L, PABPN1; budding yeast SGN1
  cleavage and polyadenylation specificity factor subunit 5 (NUDT21, CPSF5, K14397): human NUDT21
  cleavage and polyadenylation specificity factor subunit 6/7 (CPSF6_7, K14398): human CPSF6, CPSF7
  polyribonucleotide 5'-hydroxyl-kinase (CLP1, HERB, K14399) [EC 2.7.1.78]: human CLP1; budding yeast CLP1
  pre-mRNA cleavage complex 2 protein Pcf11 (PCF11, K14400): human PCF11; budding yeast PCF11
  cleavage and polyadenylation specificity factor subunit 1 (CPSF1, CFT1, K14401): human CPSF1; budding yeast CFT1
  cleavage and polyadenylation specificity factor subunit 2 (CPSF2, CFT2, K14402): human CPSF2; budding yeast CFT2
  cleavage and polyadenylation specificity factor subunit 3 (CPSF3, YSH1, K14403) [EC 3.1.27.-]: human CPSF3; budding yeast YSH1, SYC1
  cleavage and polyadenylation specificity factor subunit 4 (CPSF4, YTH1, K14404): human CPSF4, CPSF4L; budding yeast YTH1
  pre-mRNA 3'-end-processing factor FIP1 (FIP1L1, FIP1, K14405): human FIP1L1; budding yeast FIP1
  cleavage stimulation factor subunit 1 (CSTF1, K14406): human CSTF1
  cleavage stimulation factor subunit 2 (CSTF2, RNA15, K14407): human CSTF2, CSTF2T; budding yeast RNA15, PTI1
  cleavage stimulation factor subunit 3 (CSTF3, RNA14, K14408): human CSTF3; budding yeast RNA14
  protein SMG7 (SMG7, EST1C, K14409): human SMG7
  RNA-binding protein Musashi (MSI, K14411): human MSI2, DAZAP1, MSI1; budding yeast HRP1
  elongation factor 1 alpha-like protein (HBS1, K14416): human HBS1L; budding yeast HBS1
  mRNA transport regulator MTR2 (MTR2, K14543): budding yeast MTR2
  COMPASS component SWD2 (WDR82, SWD2, K14962): human WDR82; budding yeast SWD2
  protein MPE1 (MPE1, K15541): budding yeast MPE1
  polyadenylation factor subunit 2 (PFS2, K15542): human WDR33; budding yeast PFS2
  RNA end formation protein 2 (REF2, K15543): budding yeast REF2
  RNA polymerase II subunit A C-terminal domain phosphatase SSU72 (SSU72, K15544) [EC 3.1.3.16]: human SSU72L6, SSU72L3, SSU72L5, SSU72, SSU72L2, SSU72L1, SSU72L4; budding yeast SSU72
  ATP-dependent RNA helicase DDX19/DBP5 (DDX19, DBP5, K18655) [EC 5.6.2.7]: human DDX19B, DDX19A; budding yeast DBP5
  nucleoporin GLE1 (GLE1, K18723): human GLE1; budding yeast GLE1
  TAR DNA-binding protein 43 (TARDBP, TDP43, K23600): human TARDBP

The pathway described above: mRNA surveillance pathway
KEGG reference pathway map03015
Class: Genetic Information Processing > Translation

The mRNA surveillance pathway is a quality control mechanism that detects and degrades abnormal mRNAs. These pathways include nonsense-mediated mRNA decay (NMD), nonstop mRNA decay (NSD), and no-go decay (NGD). NMD is a mechanism that eliminates mRNAs containing premature translation-termination codons (PTCs). In vertebrates, PTCs trigger efficient NMD when located upstream of an exon junction complex (EJC). Upf3, together with Upf1 and Upf2, may signal the presence of the PTC to the 5'end of the transcript, resulting in decapping and rapid exonucleolytic digestion of the mRNA. In the NSD pathway, which targets mRNAs lacking termination codons, the ribosome is believed to translate through the 3' untranslated region and stall at the end of the poly(A) tail. NSD involves an eRF3-like protein, Ski7p, which is hypothesized to bind the empty A site of the ribosome and recruit the exosome to degrade the mRNA from the 3' end. NGD targets mRNAs with stalls in translation elongation for endonucleolytic cleavage in a process involving the Dom34 and Hbs1 proteins.

Related pathways:
  Nucleocytoplasmic transport (map03013)
  RNA degradation (map03018)
  Spliceosome (map03040)

Cross-references:
  GO: 0071028

References:
  Maquat LE. Nonsense-mediated mRNA decay: splicing, translation and mRNP dynamics. Nat Rev Mol Cell Biol 5:89-99 (2004) doi:10.1038/nrm1310
  Amrani N et al. Early nonsense: mRNA decay solves a translational problem. Nat Rev Mol Cell Biol 7:415-25 (2006) doi:10.1038/nrm1942
  Eulalio A et al. P bodies: at the crossroads of post-transcriptional pathways. Nat Rev Mol Cell Biol 8:9-22 (2007) doi:10.1038/nrm2080
  Mandel CR et al. Protein factors in pre-mRNA 3'-end processing. Cell Mol Life Sci 65:1099-122 (2008) doi:10.1007/s00018-007-7474-3
  Clement SL and Lykke-Andersen J. No mercy for messages that mess with the ribosome. Nat Struct Mol Biol 13:299-301 (2006) doi:10.1038/nsmb0406-299
  PubMed ids linked to this entry: 15040442, 16715045, 16723977, 17183357, 18158581
